LncRNA TNRC6C‐AS1 facilitated cell proliferation and inhibits cell apoptosis and autophagy by promoting the methylation of STK4 promoter region via the Hippo signalling pathway
Suppression of long non‐coding RNA TNRC6C‐AS1 protects against thyroid carcinoma through DNA demethylation of STK4 via the Hippo signalling pathway. Liu‐Xue Yang, et al. Cell Prolif. 2019 May;52(3):e12564. PMC6536409, F7

LncRNA TNRC6C‐AS1 facilitated cell proliferation and inhibits cell apoptosis and autophagy by promoting the methylation of STK4 promoter region via the Hippo signalling pathway. Over‐expressed TNRC6C‐AS1 suppressed STK4 expression by promoting its methylation through methyltransferase recruitment. The protein levels of MST1 and LATS1/2 as well as the extent of YAP phosphorylation were reduced, thus activating YAP in thyroid carcinoma (TC) cells and promoting its nuclear translocation. As a result, the proliferation of TC cells was promoted while the apoptosis and autophagy of TC cells were inhibited

Automatic matches of the figure's words to Homo sapiens gene names (unchecked): LATS1, LATS2, DNMT1, DNMT3B, STK4
